Organism: Homo sapiens

Regulation collected from pathway and interaction resources:
1. [this gene product] ([this gene product]) acts on [this gene product] [HINT, HPRD, HPRD-phos, InnateDB, iPTMnet; PMID 10521462, 27562646, 36282922, 17192257, 18088087, 18669648, 18691976, 19413330, 19651622, 19664994, 19664995]
2. TRAF2 (TNF receptor-associated factor 2) activates [this gene product] [DIP, HINT, HPRD, InnateDB, Wang; PMID 22904686, 10521462]
3. Signalling regulators without a cited paper, each activates [this gene product]: TNF, TNFRSF1A, TRADD [Wang]
4. AR (Androgen receptor) regulates transcription of [this gene product] [HTRIdb; PMID 20610535]
5. FOXP3 (Forkhead box protein P3) regulates transcription of [this gene product] [HTRIdb; PMID 20554955]
6. Phosphorylation at Thr181 by [this gene product] [HPRD, KEA, PhosphoSite, REACH; PMID 17192257, 26645429]
7. Phosphorylation at Ser640 by [this gene product] [HPRD, KEA, PhosphoSite, phosphoELM; PMID 17192257, 18088087, 18691976, 19651622, 19664995]
8. Phosphorylation at Ser680 by [this gene product] [HPRD, KEA, PhosphoSite, phosphoELM; PMID 17192257, 18088087, 18669648, 18691976, 19413330, 19651622, 19664994, 19664995]
9. Binding partners, no direction known: DISC1 [HINT, IntAct, SPIKE; PMID 32707033, 29961565, 31413325, 17145710]

Intercellular roles and location: intracellular, receptor

Target: TNIK
Identifier: Q9UKE5
Protein name: TRAF2 and NCK-interacting protein kinase